Differences in the functional impact of IL-7/IL-7R-mediated signaling in T-ALL cells and their normal counterparts
IL-7R-mediated signaling in T-cell acute lymphoblastic leukemia: An update. Mariana L. Oliveira, et al. Adv Biol Regul. 2019 Jan;71:88-96. PMC6386770, F1

Differences in the functional impact of IL-7/IL-7R-mediated signaling in T-ALL cells and their normal counterparts. In T-ALL cells, Bcl-2 is upregulated by IL-7 via PI3K/Akt/mTOR pathway, which also regulates cell cycle progression. STAT5 is also required for IL-7-mediated cell cycle progression and viability. However, STAT5 does not upregulate Bcl-2 downstream from IL-7. By contrast, IL-7 recruits PI3K/Akt/mTOR pathway strictly for cell cycle progression in normal T-cells, whereas STAT5 appears to transcriptionally activate Bcl-2 and upregulate viability.

Candidate Homo sapiens genes, from OCR of the figure and alias matching: JAK3, JAK1, BCL6, MTOR
Candidate Mus musculus genes, from OCR of the figure and alias matching: Jak3, Jak1, Bcl6, Mtor
